MNXR192302: reaction in the MetaNetX namespace

Reaction: FMN-N5-peroxide (MNXM1132931) + dibenzothiophene 5,5-dioxide (MNXM11362) = 2'-hydroxybiphenyl-2-sulfinate (MNXM3798) + FMN-N(5)-oxide (MNXM747794)
Mass and charge balanced.
Compounds:
- FMN-N5-peroxide (MNXM1132931; metacycM:CPD-24463), C17H19N4O11P, charge -4, SMILES CC1=C(C)C=C2C(=C1)N(C[C@H](O)[C@H](O)[C@H](O)COP(=O)([O-])[O-])C1=C(C(=O)NC(=O)[N-]1)N2O[O-]
- dibenzothiophene 5,5-dioxide (MNXM11362; chebi:90356), C12H8O2S, charge 0, SMILES O=S1(=O)C2=CC=CC=C2C2=CC=CC=C21
- 2'-hydroxybiphenyl-2-sulfinate (MNXM3798; chebi:18218), C12H9O3S, charge -1, SMILES O=S([O-])C1=CC=CC=C1C1=CC=CC=C1O
- FMN-N(5)-oxide (MNXM747794; chebi:144890), C17H18N4O10P, charge -3, SMILES CC1=C(C)C=C2C(=C1)N(C[C@H](O)[C@H](O)[C@H](O)COP(=O)([O-])[O-])C1=NC(=O)[N-]C(=O)C1=[N+]2[O-]

The same reaction in each source database:
- MetaCyc RXN-623: dibenzothiophene-5,5-dioxide + FMN-N5-peroxide => 2'-hydroxybiphenyl-2-sulfinate + FMN-N5-oxide
